Pathway figure: Synthetic pathway for compounds 2a–c
Paper: Design, Synthesis and Docking Studies of Novel Macrocyclic Pentapeptides as Anticancer Multi-Targeted Kinase Inhibitors. Abd El-Galil E. Amr, et al. Molecules. 2018 Oct;23(10):2416. PMC6222410, S1
